Data on one enzyme class from the literature (BRENDA)

Stevenson, C.E.; Freel Meyers, C.L.; Walsh, C.T.; Lawson, D.M. Crystallization and preliminary X-ray analysis of the O-methyltransferase NovP from the novobiocin-biosynthetic cluster of Streptomyces spheroides (2007), Acta Crystallogr. Sect. F, 63, 236-238.
Organisms: Streptomyces niveus
Subunits: x * 29967, calculated from sequence; x * 32800, SDS-PAGE
Molecular weight: 29967 Da (x * 29967, calculated from sequence); 32800 Da (x * 32800, SDS-PAGE)
Crystal structure: crystals of recombinant NovP are grown by vapour diffusion
Cloning: expression in Escherichia coli

Freel Meyers, C.L.; Oberthür, M.; Xu, H.; Heide, L.; Kahne, D.; Walsh, C.T. Characterization of NovP and NovN: completion of novobiocin biosynthesis by sequential tailoring of the noviosyl ring (2004), Angew. Chem. Int. Ed. Engl., 43, 67-70.
Organisms: Streptomyces niveus
Natural substrates and products: S-adenosyl-L-methionine + demethyldecarbamoylnovobiocin -> S-adenosyl-L-homocysteine + decarbamoylnovobiocin (the enzyme is involved in the biosynthesis of the aminocoumarin antibiotic, novobiocin)
Substrates and products: S-adenosyl-L-methionine + demethyldecarbamoylnovobiocin -> S-adenosyl-L-homocysteine + decarbamoylnovobiocin
KM: 0.0095 mM for demethyldecarbamoylnovobiocin (pH 8.5, 22°C)
kcat: 0.4 s-1 for demethyldecarbamoylnovobiocin (pH 8.5, 22°C)
kcat/KM: 42.1 mM-1 s-1 for demethyldecarbamoylnovobiocin (pH 8.5, 22°C)
Function: physiological function (the enzyme is involved in the biosynthesis of the aminocoumarin antibiotic, novobiocin)
pH optimum: 8.5 (assay at)
Temperature optimum: 22 °C (assay at room temperature)
Cloning: expression in Escherichia coli
Purification: His6-tagged protein

Gomez Garcia, I.; Stevenson, C.E.; Uson, I.; Freel Meyers, C.L.; Walsh, C.T.; Lawson, D.M. The crystal structure of the novobiocin biosynthetic enzyme NovP: the first representative structure for the TylF O-methyltransferase superfamily (2010), J. Mol. Biol., 395, 390-407.
Organisms: Streptomyces niveus
Subunits: dimer
Molecular weight: 66000 Da (gel filtration)
Crystal structure: high resolution crystal structure of NovP as a binary complex with its desmethylated co-substrate, S-adenosyl-L-homocysteine. The structure includes a helical lid region that gates access to the co-substrate binding pocket, and an active centre that contains a 3-Asp putative metal-binding site. A further conserved Asp likely acts as the general base that initiates the reaction by deprotonating the 4-OH group of the noviose unit. Models suggest that NovP is unlikely to tolerate significant modifications at the noviose moiety, but could show increasing substrate promiscuity as a function of the distance of the modification from the methylation site. These observations could inform future attempts to utilise NovP for methylating a range of glycosylated compounds
Purification: N-terminally His-tagged enzyme

Enzyme: EC 2.1.1.285: demethyldecarbamoylnovobiocin O-methyltransferase.
Synonyms: NovP
KEGG pathways: Biosynthesis of secondary metabolites; Novobiocin biosynthesis
MetaCyc pathways: clorobiocin biosynthesis; novobiocin biosynthesis
Stevenson 2007, Protein: novP (Q9L9F2)
Freel Meyers 2004, Names used: NovP
Gomez Garcia 2010, Protein: novP (Q9L9F2)
Gomez Garcia 2010, Names used: NovP